Chelidonine
KEGG compound C12242

[Properties]
Formula: C20H19NO5
Exact mass: 353.1263
Mol weight: 353.37

[Classification]
Phytochemical compounds > Alkaloids > Alkaloids derived from tyrosine > Isoquinoline alkaloids
Natural toxins > Phytotoxins > Alkaloids > Isoquinoline alkaloids

[Cross-references]
CAS: 476-32-4
PubChem: 14387
ChEBI: 31389
KNApSAcK: C00024623
J-GLOBAL: J5.974I
